multiple organisms: enzymatic reactions outside pathways, EC 6.1

Source: MetaCyc

Reactions:
- carbamoyl phosphate + kanamycin B + ATP + H2O => 6''-O-carbamoylkanamycin B + AMP + diphosphate + phosphate + H+ (EC 6.1.2.2; RXN-15287)
   enzyme: nebramycin 5' synthase [Streptoalloteichus tenebrarius], encoded by tobZ (Q70IY1)
- carbamoyl phosphate + tobramycin + ATP + H2O => nebramycin 5' + AMP + diphosphate + phosphate + H+ (EC 6.1.2.2; RXN-15284)
   enzyme: nebramycin 5' synthase [Streptoalloteichus tenebrarius], encoded by tobZ (Q70IY1)
- carbamoyl phosphate + kanamycin A + ATP + H2O => 6''-O-carbamoylkanamycin A + AMP + diphosphate + phosphate + H+ (EC 6.1.2.2; RXN-15285)
   enzyme: nebramycin 5' synthase [Streptoalloteichus tenebrarius], encoded by tobZ (Q70IY1)
- ATP + L-pyrrolysine + a tRNAPyl => AMP + diphosphate + an L-pyrrolysyl-[tRNAPyl] (EC 6.1.1.26; 6.1.1.26-RXN)
   enzyme: pyrrolysyl-tRNA synthetase [Methanosarcina barkeri], encoded by pylS (Q6WRH6)
- a tRNAAsx + L-aspartate + ATP => an L-aspartyl-[tRNAAsx] + diphosphate + AMP (EC 6.1.1.23; 6.1.1.23-RXN)
   enzyme: aspartate—tRNAAsx ligase [Deinococcus radiodurans], encoded by aspS2 (DR_1055)
